# Protein kinase A regulatory subunit

Organism: Homo sapiens
Modifications: cAMP on PRKAR2A, cAMP on PRKAR2B, cAMP on PRKAR1B, cAMP on PRKAR1A

## Reactions it takes part in
Protein kinase A + 4 cAMP <=> 2 Protein kinase A regulatory subunit + 2 Protein kinase A catalytic subunit

## Subunits
cAMP-dependent protein kinase type II-alpha regulatory subunit (PRKAR2A, UniProt P13861). Type II regulatory chains mediate membrane association by binding to anchoring proteins, including the MAP2 kinase
cAMP-dependent protein kinase type II-beta regulatory subunit (PRKAR2B, UniProt P31323). Type II regulatory chains mediate membrane association by binding to anchoring proteins, including the MAP2 kinase
cAMP-dependent protein kinase type I-beta regulatory subunit (PRKAR1B, UniProt P31321)
cAMP-dependent protein kinase type I-alpha regulatory subunit (PRKAR1A, UniProt P10644)